Neurodegeneration models in Parkinson’s disease: cellular and molecular paths to neuron death
Neurodegeneration models in Parkinson’s disease: cellular and molecular paths to neuron death. Diana D. Álvarez-Luquín, et al. Behav Brain Funct. 2025;21(NA). PMC12125839, F5

Lysosome. A Main lysosomal degradation pathways activated during PD. Lysosomes are a common end for endocytosis, phagocytosis, and autophagy. Macroautophagy and CMA are the primary degradation pathways of α-syn during PD. mTOR modulates macroautophagy by regulating the Atg family and TFEB via the mTORC1 complex. mTORC1 inhibits TFEB nuclear translocation. Lysosomal stress causes Rag GTPases to deactivate, releasing and inactivating mTORC1 from the lysosomal surface. Unphosphorylated TFEB translocates to the nucleus and binds the CLEAR sequence of its target genes, inducing the expression of genes involved in lysosome function and autophagy. TFEB can regulate its own expression either by a positive feedback loop or through MCOLN1. B Alterations in the ALP pathways in PD: Mutations in ALPs and α-syn (GBA1, ATP13A2, LRRK2, PRKN, and PINK1) impair their lysosomal degradation and decrease autophagy, favoring the accumulation of autophagosomes and autolysosomes, and thus the formation of Lewy bodies. The accumulation of α-syn blocks ER-Golgi vesicular trafficking, which can impair autophagy. Decreased levels of cathepsin D, LAMP-1, LAMP-2a, and Hsc70 have been reported. Finally, PD causes alterations in the TFEB signaling pathway. TFEB co-locates with α-syn transcription factor in the cytoplasm, preventing its activation. PRKN and PINK1 inhibit TFEB translocation to the nucleus, prevent mitochondrial turnover, and increase oxidative stress. Chaperone-mediated autophagy (CMA); Autophagy-lysosome (ALP); Transcription factor EB (TFEB); Parkinson’s disease (PD); Coordinated lysosomal expression and regulation network (CLEAR); Alpha-synuclein (α-syn); Endoplasmic Reticulum (ER); Autophagy-related genes (Atg); Ubiquitin (Ub); mammalian target of rapamycin (mTOR); Reactive Oxygen Species (ROS); 1-methyl-1,4-phenylpyridinium (MPP +)

Automatic matches of the figure's words to Homo sapiens gene names (unchecked): TFEB, MTOR, ATP13A2, LAMP1, MCOLN1, LRRK2, PRKN, PINK1
